MNXR133715: alcohol dehydrogenase

Reaction: pentan-3-one (MNXM101881) + NADH (MNXM10) + H(+) (MNXM1) = pentan-3-ol (MNXM151012) + NAD(+) (MNXM8)
Mass and charge balanced.
EC numbers: 1.1.1.1 (alcohol dehydrogenase)

The same reaction in each source database:
- SABIO-RK 8140: NAD+ + Pentan-3-ol = NADH + H+ + 3-Pentanone
